A KEGG ortholog group

Functional classification
  KEGG Orthology (KO) > Not Included in Pathway or Brite > Unclassified: signaling and cellular processes > Cell growth

The ortholog described above: spore germination protein
KEGG ortholog K06307
Symbol: yfkQ

Genes in model organisms
  Bacillus subtilis subsp. subtilis 168: yfkQ

References
  Paidhungat M and Setlow P. Role of ger proteins in nutrient and nonnutrient triggering of spore germination in Bacillus subtilis. J Bacteriol 182:2513-9 (2000) doi:10.1128/JB.182.9.2513-2519.2000
